MNXR174096: uridine diphosphoacetylgalactosamine-chondroitin acetylgalactosaminyltransferase II

Reaction: UDP-N-acetyl-alpha-D-galactosamine + CPD-8592 = UDP + GalNAc-chondroitin-dermatan
Not balanced or not checked.
Compounds:
- UDP-N-acetyl-alpha-D-galactosamine (MNXM1100890; chebi:67138), C17H25N3O17P2, charge -2, SMILES CC(=O)N[C@H]1[C@@H](OP(=O)([O-])OP(=O)([O-])OC[C@H]2O[C@@H](N3C=CC(=O)NC3=O)[C@H](O)[C@@H]2O)O[C@H](CO)[C@H](O)[C@@H]1O
- CPD-8592 (MNXM507070; seedM:cpd25353), C6H8O7*, charge -1, SMILES [*]O[C@@H]1O[C@H](C(=O)[O-])[C@@H](O)[C@H](O)[C@H]1O
- UDP (MNXM1102128; chebi:58223), C9H11N2O12P2, charge -3, SMILES O=C1C=CN([C@@H]2O[C@H](COP(=O)([O-])OP(=O)([O-])[O-])[C@@H](O)[C@H]2O)C(=O)N1
- GalNAc-chondroitin-dermatan (MNXM521801; seedM:cpd27133), C8H14NO6*, charge 0, SMILES [*]O[C@@H]1O[C@H](CO)[C@H](O)[C@H](O)[C@H]1NC(C)=O
EC numbers: 2.4.1.175 (glucuronosyl-N-acetylgalactosaminyl-proteoglycan 4-beta-N-acetylgalactosaminyltransferase)

The same reaction in each source database:
- ModelSEED rxn17542 (uridine diphosphoacetylgalactosamine-chondroitin acetylgalactosaminyltransferase II; 2.4.1.175-RXN.c; N-acetylgalactosaminyltransferase II; UDP-N-acetyl-D-galactosamine:D-glucuronyl-N-acetyl-1,3-beta-D-galactosaminylproteoglycan beta-1,4-N-acetylgalactosaminyltransferase; UDP-N-acetyl-D-galactosamine:beta-D-glucuronosyl-(1->3)-N-acetyl-beta-D-galactosaminyl-proteoglycan 4-beta-N-acetylgalactosaminyltransferase; chondroitin synthase; glucuronosyl-N-acetylgalactosaminyl-proteoglycan 4-beta-N-acetylgalactosaminyltransferase; glucuronyl-N-acetylgalactosaminylproteoglycan beta-1,4-N-acetylgalactosaminyltransferase): UDP-N-acetyl-D-galactosamine + CPD-8592 = UDP + H+ + GalNAc-chondroitin-dermatan
- ModelSEED rxn17543 (uridine diphosphoacetylgalactosamine-chondroitin acetylgalactosaminyltransferase II; 2.4.1.175-RXN.g; N-acetylgalactosaminyltransferase II; UDP-N-acetyl-D-galactosamine:D-glucuronyl-N-acetyl-1,3-beta-D-galactosaminylproteoglycan beta-1,4-N-acetylgalactosaminyltransferase; UDP-N-acetyl-D-galactosamine:beta-D-glucuronosyl-(1->3)-N-acetyl-beta-D-galactosaminyl-proteoglycan 4-beta-N-acetylgalactosaminyltransferase; chondroitin synthase; glucuronosyl-N-acetylgalactosaminyl-proteoglycan 4-beta-N-acetylgalactosaminyltransferase; glucuronyl-N-acetylgalactosaminylproteoglycan beta-1,4-N-acetylgalactosaminyltransferase): UDP-N-acetyl-D-galactosamine + CPD-8592 = UDP + H+ + GalNAc-chondroitin-dermatan
